Possible Homo sapiens genes, matched automatically to the figure's text: OGT, PGM3, UAP1

Caption: The hexosamine biosynthetic pathway provides the donor substrate for O-GlcNAcylation and other types of protein glycosylation. Upon entry into the cell, a small percentage of Glucose (2–5 % in adipocytes) is directed into the hexosamine biosynthetic pathway and converted into UDP-GlcNAc via glutamine:fructose-6-phosphate amidotransferase (GFAT), glucosamine-6-phosphate acetyltransferase (EMeg32), N-acetylglucosamine-phosphate mutase (pgm3), and UDP-GlcNAc pyrophosphorylase (uap1). OGT catalyzes the addition of the glycoside to yield O-GlcNAcylated nuclear, cytoplasmic, and mitochondrial proteins, whereas the enzyme O-GlcNAcase catalyzes the removal O-GlcNAc from proteins. O-GlcNAc-modified proteins are involved in many cellular processes including the cellular stress response. HK hexokinase, G6P-I glucose 6-phosphate isomerase, Glc glucose, NAc N-acetyl
Paper: Dynamic O-GlcNAcylation and its roles in the cellular stress response and homeostasis. Jennifer A. Groves, et al. Cell Stress Chaperones. 2013 Sep;18(5):535-558. PMC3745259, Fig. 1
Pathway figure: The hexosamine biosynthetic pathway provides the donor substrate for O-GlcNAcylation and other types of protein glycosylation
